An enzyme

Reaction
- protochlorophyllide a + 2 oxidized ferredoxin [iron-sulfur] cluster = 3,8-divinyl protochlorophyllide a + 2 reduced ferredoxin [iron-sulfur] cluster + 2 H+

Reactions in KEGG
- Protochlorophyllide + 2 Oxidized ferredoxin <=> Divinylprotochlorophyllide + 2 Reduced ferredoxin + 2 H+ (R11519)

Substrates
- protochlorophyllide a; oxidized ferredoxin [iron-sulfur] cluster

Products
- 3,8-divinyl protochlorophyllide a; reduced ferredoxin [iron-sulfur] cluster; H+

Pathways
- Porphyrin metabolism (map00860)
- Metabolic pathways (map01100)

Name of this enzyme: 3,8-divinyl protochlorophyllide a 8-vinyl-reductase (ferredoxin)
EC 1.3.7.13
Class: Oxidoreductases > Acting on the CH-CH group of donors > With an iron-sulfur protein as acceptor
Systematic name: protochlorophyllide-a:ferredoxin C-81-oxidoreductase
Also called: bciB (gene name); cyano-type divinyl chlorophyllide a 8-vinyl-reductase

Comment
- The enzyme, found in many phototrophic bacteria, land plants, and some green and red algae, is involved in the production of monovinyl versions of (bacterio)chlorophyll pigments from their divinyl precursors. Binds two [4Fe-4S] clusters and an FAD cofactor. It can also act on 3,8-divinyl chlorophyllide a, 3,8-divinyl chlorophyll a, and chlorophyll c2. cf. EC 1.3.1.75, 3,8-divinyl protochlorophyllide a 8-vinyl-reductase (NADPH).

Orthologs
- 3,8-divinyl protochlorophyllide a 8-vinyl-reductase (ferredoxin) (bciB, K21231)

History
- EC 1.3.7.13 created 2016

References
- Chew AG and Bryant DA. Characterization of a plant-like protochlorophyllide a divinyl reductase in green sulfur bacteria. J Biol Chem 282:2967-75 (2007) PMID:17148453
- Saunders AH et al. Characterization of BciB: a ferredoxin-dependent 8-vinyl-protochlorophyllide reductase from the green sulfur bacterium Chloroherpeton thalassium. Biochemistry 52:8442-51 (2013) PMID:24151992
- Ito H and Tanaka A. Evolution of a new chlorophyll metabolic pathway driven by the dynamic changes in enzyme promiscuous activity. Plant Cell Physiol 55:593-603 (2014) PMID:24399236
